RRAGA: pathway-derived functional interactions
Reactome functional interaction network. Organism: Homo sapiens.

- RRAGA acts on [activation, same complex, same reaction, shared input] MLST8, MTOR, RPTOR.
- RRAGA acts on [activation] DEPTOR, FKBP1A.
- RRAGA acts on and is acted on by [catalysis, same complex, shared input] RPS27A, UBA52, UBB, UBC, UBE2N.
- RRAGA inhibits (-) [inhibition, same complex, shared input] YWHAB.
- RRAGA is acted on by [activation] CASTOR1, CASTOR2, FLCN, FNIP1, FNIP2, SAMTOR, SESN1, SESN2, TSC1, TSC2.
- RRAGA is acted on by [catalysis] AKT1, PRKAA1, PRKAA2, PRKAB1, PRKAB2, PRKAG1, PRKAG2, PRKAG3.
- RRAGA is functionally linked, without direction, to [activation, catalysis, inhibition] EIF4E, EIF4EBP1, RPS6KB1.
- RRAGA is functionally linked, without direction, to [activation, inhibition, same complex, same reaction, shared input] AKT1S1.
- RRAGA is functionally linked, without direction, to [activation, inhibition] DEPDC5, ITFG2, KICS2, KPTN, MIOS, NPRL2, NPRL3, SEC13, SEH1L, SZT2, WDR24, WDR59.
- RRAGA is functionally linked, without direction, to [catalysis, inhibition] MAF1.
- RRAGA is functionally linked, without direction, to [same complex, same reaction, shared input] LAMTOR1, LAMTOR2, LAMTOR3, LAMTOR4, LAMTOR5, RHEB, RRAGC, RRAGD, SLC38A9.
- RRAGA is functionally linked, without direction, to [same complex, shared input] ATG101, ATG13, RB1CC1, RNF152, ULK1.
- RRAGA is functionally linked, without direction, to [same complex] ATP6V0B, ATP6V0C, ATP6V0D1, ATP6V0D2, ATP6V0E1, ATP6V0E2, ATP6V1A, ATP6V1B1, ATP6V1B2, ATP6V1C1, ATP6V1C2, ATP6V1D, ATP6V1E1, ATP6V1E2, ATP6V1F, ATP6V1G1, ATP6V1G2, ATP6V1G3, ATP6V1H, TCIRG1.
- RRAGA is functionally linked, without direction, to [same reaction] RRAGB.
- RRAGA is inhibited by (-) [inhibition] SH3BP4.